Zcchc17: innate immunity interactions
Curated in InnateDB. Organism: Mus musculus.

- Complex of 291 interactors (physical association; G3bp1 rna, Mug1 rna, Sepsecs rna, Kif24 rna, Rtn3 rna, Tmem210 rna, Bpifb5 rna, Bcas1 rna, Mamld1 rna, 4933411K16Rik rna, Mfge8 rna, Tead3 rna, Cope rna, P4htm rna, Dnttip1 rna, Rab11fip2 rna, Dnajc10 rna, Src rna, Fbxo28 rna, Fstl4 rna, Mrpl15 rna, Zc3h10 rna, Mob3b rna, Mt4 rna, Bdkrb1 rna, Hmox1 rna, 6030452D12Rik rna, Ubr3 rna, Ikbke rna, Ctnna1 rna, Dcaf7 rna, Kndc1 rna, Camk1g rna, Dcaf5 rna, Hira rna, Ranbp2 rna, Kpnb1 rna, Mink1 rna, BC025446 rna, 1700019G17Rik rna, Ddx17 rna, Taar9 rna, Pgf rna, Mapk8ip2 rna, Rps2 rna, Slc25a4 rna, Chid1 rna, Slc25a1 rna, Pycrl rna, Tmprss3 rna, Gm6460 rna, Draxin rna, Tnxb rna, Fus rna, Rangap1 rna, Stk17b rna, Gtpbp6 rna, Fgfr4 rna, Miox rna, 2310061C15Rik rna, Tnrc6c rna, Nlrc5 rna, Epn1 rna, Dlst rna, Neu1 rna, Asb13 rna, Rere rna, Luc7l2 rna, Srsf1 rna, Ccnc rna, Ebf4 rna, Chd4 rna, Mknk2 rna, Hadh rna, Scarf2 rna, 2310036O22Rik rna, Acsf2 rna, Cxcr4 rna, Ddi2 rna, Mtch2 rna, Zfp692 rna, Ifngr2 rna, March6 rna, Rundc3a rna, Snhg3 rna, Kpna2 rna, Sox15 rna, BC005537 rna, Hdac10 rna, Pcsk7 rna, Npm3 rna, Pfkl rna, Gabarap rna, Serpina10 rna, Ddx51 rna, Sdk2 rna, Csnk1g2 rna, Pi4ka rna, Rnf115 rna, Sumo3 rna, Gnpat rna, Masp2 rna, Tbrg4 rna, Vamp2 rna, Sdf2l1 rna, Alg9 rna, Cth rna, Parvg rna, Tssk5 rna, Sh3rf1 rna, Zranb2 rna, Sec24c rna, Recql5 rna, Psmd6 rna, Parl rna, Rsl24d1 rna, Rnf5 rna, Mdn1 rna, Rab4b rna, Rexo1 rna, Thumpd3 rna, Atp13a2 rna, Pou2af1 rna, Timm23 rna, Chd3 rna, Tmbim6 rna, Ifrd2 rna, Srsf5 rna, Gnas rna, Smg5 rna, Hnrnpab rna, Mal rna, Pex19 rna, Srpr rna, Rnf4 rna, Olfr1163 rna, Traf2 rna, Bap1 rna, Aspa rna, Shisa5 rna, Acaca rna, Ddx50 rna, Olfr684 rna, Rbx1 rna, Coq6 rna, Dtnb rna, Eif4g1 rna, Morc2a rna, Opn5 rna, Anapc2 rna, Lrrc33 rna, Rabggtb rna, Pdia6 rna, Tcf3 rna, Glt8d1 rna, Wdr61 rna, Inhbb rna, Adnp2 rna, Ilf3 rna, Ubp1 rna, Ranbp3 rna, R3hdm1 rna, Mcm7 rna, Xrn2 rna, Hiat1 rna, Mcm4 rna, Pa2g4 rna, P2rx4 rna, Dand5 rna, Slc29a1 rna, Elovl1 rna, Ccna2 rna, Rbm38 rna, Dtymk rna, Appbp2 rna, ORF61 rna, Mef2d rna, Mkrn1 rna, Tkt rna, Ddx49 rna, Dgkz rna, Amy1 rna, Nat10 rna, Ankzf1 rna, Cabin1 rna, Ptp4a2 rna, Lactb2 rna, Pml rna, Imp3 rna, Polr2d rna, Bst2 rna, Emd rna, 2010204K13Rik rna, D4Wsu53e rna, Lrrc71 rna, Rcl1 rna, Arhgap23 rna, Ahcy rna, Bhlhe40 rna, Cyb5r1 rna, Bag3 rna, Ivns1abp rna, Lphn1 rna, Ak2 rna, Spcs3 rna, Tug1 rna, Nedd8 rna, B4galt1 rna, Pitpnm2 rna, 2410001C21Rik rna, Actc1 rna, Rasal1 rna, Rnf123 rna, TDPOZ1 rna, 1300001I01Rik rna, Xrcc6bp1 rna, Rer1 rna, Cyb5b rna, Pcnp rna, Stmn1 rna, Nup62 rna, Gna11 rna, Ncapd2 rna, Dpp7 rna, Vipas39 rna, Arfgap1 rna, Cd72 rna, Mll2 rna, Klhdc2 rna, Mll3 rna, Rmnd1 rna, 2810008D09Rik rna, Wdr77 rna, Slc35c2 rna, Tlk2 rna, Pdcd6 rna, Irf3 rna, Rgl2 rna, Rrnad1 rna, Clk1 rna, BC005624 rna, Zcchc17 rna, Fermt3 rna, Dync1li1 rna, Ing4 rna, Ace rna, Mettl22 rna, Tef rna, Dnaja3 rna, Pafah1b3 rna, Pdcd11 rna, Atp2a1 rna, Sall1 rna, Ctsa rna, Atg4d rna, Rbm6 rna, Slc25a12 rna, Psmb7 rna, Dctn2 rna, Ino80 rna, Chtop rna, Fbxl3 rna, Bmi1 rna, Csnk1d rna, Arl1 rna, Clcn4-2 rna, Tuba3a rna, Oxct1 rna, Trim25 rna, Tbc1d23 rna, Pnp rna, Mbtd1 rna, Trim11 rna, Akt3 rna, Kif1c rna, Prpsap1 rna, Smap2 rna, Larp1 rna, Olfr456 rna, Supt4h1 rna, Spata2 rna, Uhrf1bp1l rna, Sae1 rna). rna immunoprecipitation, B cell, spleen, PMID 23553835